Terpenoid backbone biosynthesis in Gloeocapsopsis dulcis
Subsystem of Moore2023 - Gloeocapsopsis dulcis model  (BioModels MODEL2303050001), a genome-scale metabolic model of Gloeocapsopsis dulcis. It holds 15 reactions.
The model assigns no subsystems; reactions are grouped by the KEGG pathway of their KEGG reaction, so a group may be only a fragment of its pathway.

1. CTP: 2-C-Methyl-D-erythritol 4-phosphate cytidylyltransferase, EC 2.7.7.60
   CTP + 2-C-methyl-D-erythritol4-phosphate → PPi + 4--cytidine5-diphospho-2-C-methyl-D-erythritol  (cytosol)

2. ATP:4-(Cytidine 5'-diphospho)-2-C-methyl-D-erythritol 2-phosphotransferase, EC 2.7.1.148
   ATP + 4--cytidine5-diphospho-2-C-methyl-D-erythritol → ADP + H+ + 2-phospho-4--cytidine5-diphospho-2-C-methyl-D-erythritol  (cytosol)

3. 2-Phospho-4-(cytidine 5'-diphospho)-2-C-methyl-D-erythritol CMP-lyase (cyclizing), EC 4.6.1.12
   2-phospho-4--cytidine5-diphospho-2-C-methyl-D-erythritol ⇌ CMP + 2-C-methyl-D-erythritol2-4-cyclodiphosphate  (cytosol)

4. (E)-4-hydroxy-3-methylbut-2-en-1-yl-diphosphate:oxidized ferredoxinoxidoreductase (hydrating), EC 1.17.7.1
   2 H+ + 2-C-methyl-D-erythritol2-4-cyclodiphosphate + 2 Reducedferredoxin → H2O + 1-Hydroxy-2-methyl-2-butenyl 4-diphosphate + 2 Oxidizedferredoxin  (cytosol)

5. isopentenyl-diphosphate:NAD(P)+ oxidoreductase, EC 1.17.1.2
   NADPH + H+ + 1-Hydroxy-2-methyl-2-butenyl 4-diphosphate → H2O + NADP + Isopentenyldiphosphate  (cytosol)

6. Isopentenyl-diphosphate delta3-delta2-isomerase, EC 5.3.3.2
   Isopentenyldiphosphate ⇌ DMAPP  (cytosol)

7. Dimethylallyl-diphosphate:isopentenyl-diphosphate, EC 2.5.1.1
   Isopentenyldiphosphate + DMAPP → H+ + PPi + Geranyldiphosphate  (cytosol)

8. Geranyl-diphosphate:isopentenyl-diphosphate geranyltrans-transferase, EC 2.5.1.10
   Isopentenyldiphosphate + Geranyldiphosphate → PPi + H+ + Farnesyldiphosphate  (cytosol)

9. (2E,6E)-farnesyl-diphosphate:isopentenyl-diphosphate farnesyltranstransferase (adding 4 isopentenyl units), EC 2.5.1.30
   Farnesyldiphosphate + 4 Isopentenyldiphosphate → 4 H+ + all-trans-Heptaprenyl diphosphate + 4 PPi  (cytosol)

10. trans,trans-Farnesyl-diphosphate:isopentenyl-diphosphate farnesyltranstransferase, EC 2.5.1.29
   Isopentenyldiphosphate + Farnesyldiphosphate → PPi + Geranylgeranyl diphosphate + H+  (cytosol)

11. geranylgeranyl reductase, EC 1.3.1.83
   3 H+ + Geranylgeranyl diphosphate + 3 NADPH → 3 NADP + Phytyl diphosphate  (cytosol)

12. (2E,6E)-farnesyl-diphosphate:isopentenyl-diphosphate cistransferase (adding 8 isopentenyl units), EC 2.5.1.31
   trans,trans,cis-Geranylgeranyl diphosphate + 7 Isopentenyldiphosphate → Bactoprenyl diphosphate + 7 H+ + 7 PPi  (cytosol)

13. 1-hydroxy-2-methyl-2-(E)-butenyl 4-diphosphate reductase (dmpp), EC 1.17.1.2
   NADH + H+ + 1-Hydroxy-2-methyl-2-butenyl 4-diphosphate → H2O + NAD + DMAPP  (cytosol)

14. 1-Deoxy-D-xylulose-5-phosphate pyruvate-lyase (carboxylating), EC 2.2.1.7
   Pyruvate + H+ + Glyceraldehyde3-phosphate → CO2 + 1-deoxy-D-xylulose5-phosphate  (cytosol)

15. 1-Deoxy-D-xylulose-5-phosphate isomeroreductase, EC 1.1.1.267
   NADP + 2-C-methyl-D-erythritol4-phosphate ⇌ NADPH + H+ + 1-deoxy-D-xylulose5-phosphate  (cytosol)